MNXR109310: R05087

Reaction: CO2 (MNXM13) + 3-aminopropane-1,2-diol (MNXM9986) = 4-hydroxy-L-threonine (MNXM1802)
Mass and charge balanced.
Compounds:
- CO2 (MNXM13; chebi:16526), CO2, charge 0, SMILES O=C=O
- 3-aminopropane-1,2-diol (MNXM9986; chebi:1456), C3H9NO2, charge 0, SMILES NC[C@H](O)CO
- 4-hydroxy-L-threonine (MNXM1802; chebi:60904), C4H9NO4, charge 0, SMILES [NH3+][C@H](C(=O)[O-])[C@H](O)CO
EC numbers: 4.1.1.-

The same reaction in each source database:
- KEGG R05087: 4-Hydroxy-L-threonine <=> 3-Aminopropane-1,2-diol + CO2
- ModelSEED rxn03447 (R05087): H+ + 4-Hydroxy-L-threonine = CO2 + 3-Aminopropane-1,2-diol
